Organism: Pseudomonas aeruginosa PAO1
Location: Cytoplasmic
General function: pyrimidine nucleobase catabolic process
Specific function: hydrolase activity, acting on carbon-nitrogen (but not peptide) bonds, in cyclic amides, hydrolase activity, acting on carbon-nitrogen (but not peptide) bonds

Gene Ontology:
Component: cytoplasm
Function: hydrolase activity, acting on carbon-nitrogen (but not peptide) bonds, in cyclic amides; hydrolase activity, acting on carbon-nitrogen (but not peptide) bonds
Process: pyrimidine nucleobase catabolic process

Protein: dihydropyrimidinase D-hydantoinase, 5,6-dihydropyrimidine amidohydrolase; (DHPase) (dht, PA0441); also called hyuA